RNFT1P3 (Homo sapiens): relations recorded in Comparative Toxicogenomics Database

RNFT1P3 is affected by methylparaben [PMID 31745603].